Organism: Arabidopsis thaliana (Mouse-ear cress)

Sub-pathway: N-acetyl-alpha-D-glucosamine 1-phosphate from alpha-D-glucosamine 6-phosphate (route I)
Step 1 of 2: Glucosamine 6-phosphate N-acetyltransferase, gene GNA1 (At5g15770), UniProt Q9LFU9, EC 2.3.1.4
  D-glucosamine 6-phosphate + acetyl-CoA = N-acetyl-D-glucosamine 6-phosphate + CoA + H(+) [RHEA:10292] PMID:22329777
  Location: Endoplasmic reticulum membrane; Peripheral membrane protein
  Function: Acetyltransferase involved in UDP-N-acetylglucosamine (UDP-GlcNAc) biosynthesis. UDP-GlcNAc is an essential metabolite that serves as an initial sugar donor for N-glycan synthesis and thus plays an important role in protein and lipid glycosylation.
Step 2 of 2: Phosphoacetylglucosamine mutase, gene DRT101 (At5g18070), UniProt P57750, EC 5.4.2.3
  N-acetyl-alpha-D-glucosamine 1-phosphate = N-acetyl-D-glucosamine 6-phosphate [RHEA:23804]
  Cofactors: Mg(2+)

Sub-pathway: UDP-N-acetyl-alpha-D-glucosamine from N-acetyl-alpha-D-glucosamine 1-phosphate
Step 1 of 1: UDP-N-acetylglucosamine diphosphorylase 1, gene GLCNAC1PUT1 (At1g31070), UniProt Q940S3, EC 2.7.7.23, 2.7.7.83
  N-acetyl-alpha-D-glucosamine 1-phosphate + UTP + H(+) = UDP-N-acetyl-alpha-D-glucosamine + diphosphate [RHEA:13509] PMID:20557289
  N-acetyl-alpha-D-galactosamine 1-phosphate + UTP + H(+) = UDP-N-acetyl-alpha-D-galactosamine + diphosphate [RHEA:34363] PMID:20557289
  Cofactors: Mg(2+), Mn(2+)
  Regulation: Inhibited by hygromycin and streptomycin, but not by gentamycin or kanamycin.
  Function: Uridylyltransferase involved in the biosynthesis of UDP-glucosamine, an essential precursor for glycoprotein and glycolipid synthesis. Can use both UDP-glucosamine and the 4-epimer UDP-galactosamine as substrates, but no other sugars or NTPs (PubMed:20557289). Acts redundantly with GLCNAC1PUT2. Required for gametogenesis and embryo development (PubMed:25231969).
Step 1 of 1: UDP-N-acetylglucosamine diphosphorylase 2, gene GLCNAC1PUT2 (At2g35020), UniProt O64765, EC 2.7.7.23, 2.7.7.83, 2.7.7.9
  N-acetyl-alpha-D-glucosamine 1-phosphate + UTP + H(+) = UDP-N-acetyl-alpha-D-glucosamine + diphosphate [RHEA:13509] PMID:20557289
  N-acetyl-alpha-D-galactosamine 1-phosphate + UTP + H(+) = UDP-N-acetyl-alpha-D-galactosamine + diphosphate [RHEA:34363] PMID:20557289
  alpha-D-glucose 1-phosphate + UTP + H(+) = UDP-alpha-D-glucose + diphosphate [RHEA:19889] PMID:20557289
  Cofactors: Mg(2+), Mn(2+)
  Location: Cytoplasm
  Function: Uridylyltransferase involved in the biosynthesis of UDP-glucosamine, an essential precursor for glycoprotein and glycolipid synthesis. Can use UDP-glucosamine, the 4-epimer UDP-galactosamine and UDP-glucose as substrates (PubMed:20557289). Acts redundantly with GLCNAC1PUT1. Required for gametogenesis and embryo development (PubMed:25231969).

Sub-pathway: alpha-D-glucosamine 6-phosphate from D-fructose 6-phosphate
Step 1 of 1: Glutamine--fructose-6-phosphate aminotransferase [isomerizing] 1, gene GFAT1 (At3g24090), UniProt Q9LIP9, EC 2.6.1.16
  D-fructose 6-phosphate + L-glutamine = D-glucosamine 6-phosphate + L-glutamate [RHEA:13237]
  Evidence for the pathway: by similarity

Pathway: UDP-N-acetyl-alpha-D-glucosamine biosynthesis (nucleotide-sugar biosynthesis) in Arabidopsis thaliana (Mouse-ear cress).
